Caption: A diagram of the clavulanic acid biosynthetic pathway.
Paper: Expansion of the Clavulanic Acid Gene Cluster: Identification and  In Vivo Functional Analysis of Three New Genes Required for Biosynthesis of Clavulanic Acid by Streptomyces clavuligerus. Rongfeng Li, et al. J Bacteriol. 2000 Jul;182(14):4087-4095. PMC94596, F1
Pathway figure: A diagram of the clavulanic acid biosynthetic pathway
